AMELX (Homo sapiens): relations recorded in Comparative Toxicogenomics Database
Pathway Commons computed the links between genes from records about chemicals. Many just mean that two genes share a chemical or a treatment in the cited papers.

AMELX is affected by CGP 52608 [PMID 28238834]; cadmium atom [PMID 24376830]; valproic acid [PMID 29154799].
AMELX is in a complex with RORA.